MCC complex (p85alpha, p110alpha, Akt,14-3-3theta, beta-catenin)
Mus musculus, CORUM

Synonyms: Multiprotein cytosolic complex, Pik3r1-Pik3ca-Akt1-Ywhaz-
Functions: regulation of inflammatory response
Disease: Colitis and colitis-associated cancer (PMID:26565021).
Cell line: Intestinal epithelial cells
Purification: coimmunoprecipitation
Reference: PMID 26565021

Subunits (5):
- Akt1 (Akt serine/threonine kinase 1): RAC-alpha serine/threonine-protein kinase
- Ctnnb1 (catenin beta 1): Catenin beta-1
- Pik3ca (phosphatidylinositol-4,5-bisphosphate 3-kinase catalytic subunit alpha): Phosphatidylinositol 4,5-bisphosphate 3-kinase catalytic subunit alpha isoform 
- Pik3r1 (phosphoinositide-3-kinase regulatory subunit 1): Phosphatidylinositol 3-kinase regulatory subunit alpha
- Ywhaz (tyrosine 3-monooxygenase/tryptophan 5-monooxygenase activation protein, zeta polypeptide): 14-3-3 protein zeta/delta
